Reaction: NADH + Flavin = Reduced flavin + NAD(+)
Not balanced or not checked.
Compounds:
- NADH (MNXM10; chebi:57945), C21H27N7O14P2, charge -2, SMILES NC(=O)C1=CN([C@@H]2O[C@H](COP(=O)([O-])OP(=O)([O-])OC[C@H]3O[C@@H](N4C=NC5=C4N=CN=C5N)[C@H](O)[C@@H]3O)[C@@H](O)[C@H]2O)C=CC1
- Flavin (MNXM729101; seedM:cpd11630), C12H9N4O2*, charge 0, SMILES [*]N1C2=CC(C)=C(C)C=C2N=C2C(=O)NC(=O)N=C21
- Reduced flavin (MNXM728242; seedM:cpd21035), C12H11N4O2*, charge 0, SMILES [*]N1C2=CC(C)=C(C)C=C2NC2C(=O)NC(=O)N=C21
- NAD(+) (MNXM8; chebi:57540), C21H26N7O14P2, charge -1, SMILES NC(=O)C1=CC=C[N+]([C@@H]2O[C@H](COP(=O)([O-])OP(=O)([O-])OC[C@H]3O[C@@H](N4C=NC5=C4N=CN=C5N)[C@H](O)[C@@H]3O)[C@@H](O)[C@H]2O)=C1

The same reaction in each source database:
- ModelSEED: NAD + Reduced flavin = NADH + 2 H+ + Flavin

Names: flavin:NAD+ oxidoreductase; R09662; flavin reductase (NADH)
EC numbers: 1.5.1.36 (flavin reductase (NADH))
Source identifiers: ModelSEED rxn16505
MetaNetX MNXR173789
